Pathway figure: Proposed intracellular metabolic pathway of remdesivir (GS‐5734)
Paper: Physiologically‐Based Pharmacokinetic Modeling of Remdesivir and Its Metabolites to Support Dose Selection for the Treatment of Pediatric Patients With COVID‐19. Justin D. Lutz, et al. Clin Pharmacol Ther. 2021 Apr;109(4):1116-1124. PMC8014571, F1
Possible Homo sapiens genes, matched automatically to the figure's text: KLK8
